NSL histone acetyltransferase
Type: complex
Organism: Homo sapiens
Identifier: SIGNOR-C413
Members: OGT, HCFC1, WDR5, KANSL1, MCRS1, PHF20, KAT8, KANSL2, KANSL3

Curated causal relations that act on it:
- HCFC1 (Host cell factor 1) is a component of NSL histone acetyltransferase (complex).
  Evidence (PMID 20018852; Homo sapiens, HEK-293 cell): Here we report an analysis of the subunit composition and substrate specificity of the NSL complex. Proteomic analyses of complexes purified through multiple candidate subunits reveal that NSL is composed of nine subunits. Two of its subunits, WD repeat domain 5 (WDR5) and host cell factor 1 (HCF1), are shared with members of the MLL/SET family of histone H3 lysine 4 (H3K4) methyltransferase complexes, and a third subunit, MCRS1, is shared with the human INO80 chromatin-remodeling complex.
- KANSL1 (KAT8 regulatory NSL complex subunit 1) is a component of NSL histone acetyltransferase (complex).
  Evidence (PMID 20018852; Homo sapiens, HEK-293 cell): Here we report an analysis of the subunit composition and substrate specificity of the NSL complex. Proteomic analyses of complexes purified through multiple candidate subunits reveal that NSL is composed of nine subunits. Two of its subunits, WD repeat domain 5 (WDR5) and host cell factor 1 (HCF1), are shared with members of the MLL/SET family of histone H3 lysine 4 (H3K4) methyltransferase complexes, and a third subunit, MCRS1, is shared with the human INO80 chromatin-remodeling complex.
- KANSL2 (KAT8 regulatory NSL complex subunit 2) is a component of NSL histone acetyltransferase (complex).
  Evidence (PMID 20018852; Homo sapiens, HEK-293 cell): Here we report an analysis of the subunit composition and substrate specificity of the NSL complex. Proteomic analyses of complexes purified through multiple candidate subunits reveal that NSL is composed of nine subunits. Two of its subunits, WD repeat domain 5 (WDR5) and host cell factor 1 (HCF1), are shared with members of the MLL/SET family of histone H3 lysine 4 (H3K4) methyltransferase complexes, and a third subunit, MCRS1, is shared with the human INO80 chromatin-remodeling complex.
- KANSL3 (KAT8 regulatory NSL complex subunit 3) is a component of NSL histone acetyltransferase (complex).
  Evidence (PMID 20018852; Homo sapiens, HEK-293 cell): Here we report an analysis of the subunit composition and substrate specificity of the NSL complex. Proteomic analyses of complexes purified through multiple candidate subunits reveal that NSL is composed of nine subunits. Two of its subunits, WD repeat domain 5 (WDR5) and host cell factor 1 (HCF1), are shared with members of the MLL/SET family of histone H3 lysine 4 (H3K4) methyltransferase complexes, and a third subunit, MCRS1, is shared with the human INO80 chromatin-remodeling complex.
- KAT8 (Histone acetyltransferase KAT8) is a component of NSL histone acetyltransferase (complex).
  Evidence (PMID 20018852; Homo sapiens, HEK-293 cell): Here we report an analysis of the subunit composition and substrate specificity of the NSL complex. Proteomic analyses of complexes purified through multiple candidate subunits reveal that NSL is composed of nine subunits. Two of its subunits, WD repeat domain 5 (WDR5) and host cell factor 1 (HCF1), are shared with members of the MLL/SET family of histone H3 lysine 4 (H3K4) methyltransferase complexes, and a third subunit, MCRS1, is shared with the human INO80 chromatin-remodeling complex.
- MCRS1 (Microspherule protein 1) is a component of NSL histone acetyltransferase (complex).
  Evidence (PMID 20018852; Homo sapiens, HEK-293 cell): Here we report an analysis of the subunit composition and substrate specificity of the NSL complex. Proteomic analyses of complexes purified through multiple candidate subunits reveal that NSL is composed of nine subunits. Two of its subunits, WD repeat domain 5 (WDR5) and host cell factor 1 (HCF1), are shared with members of the MLL/SET family of histone H3 lysine 4 (H3K4) methyltransferase complexes, and a third subunit, MCRS1, is shared with the human INO80 chromatin-remodeling complex.
- OGT (UDP-N-acetylglucosamine--peptide N-acetylglucosaminyltransferase 110 kDa subunit) is a component of NSL histone acetyltransferase (complex).
  Evidence (PMID 20018852; Homo sapiens, HEK-293 cell): Here we report an analysis of the subunit composition and substrate specificity of the NSL complex. Proteomic analyses of complexes purified through multiple candidate subunits reveal that NSL is composed of nine subunits. Two of its subunits, WD repeat domain 5 (WDR5) and host cell factor 1 (HCF1), are shared with members of the MLL/SET family of histone H3 lysine 4 (H3K4) methyltransferase complexes, and a third subunit, MCRS1, is shared with the human INO80 chromatin-remodeling complex.
- PHF20 (PHD finger protein 20) is a component of NSL histone acetyltransferase (complex).
  Evidence (PMID 20018852; Homo sapiens, HEK-293 cell): Here we report an analysis of the subunit composition and substrate specificity of the NSL complex. Proteomic analyses of complexes purified through multiple candidate subunits reveal that NSL is composed of nine subunits. Two of its subunits, WD repeat domain 5 (WDR5) and host cell factor 1 (HCF1), are shared with members of the MLL/SET family of histone H3 lysine 4 (H3K4) methyltransferase complexes, and a third subunit, MCRS1, is shared with the human INO80 chromatin-remodeling complex.
- WDR5 (WD repeat-containing protein 5) is a component of NSL histone acetyltransferase (complex).
  Evidence (PMID 20018852; Homo sapiens, HEK-293 cell): Here we report an analysis of the subunit composition and substrate specificity of the NSL complex. Proteomic analyses of complexes purified through multiple candidate subunits reveal that NSL is composed of nine subunits. Two of its subunits, WD repeat domain 5 (WDR5) and host cell factor 1 (HCF1), are shared with members of the MLL/SET family of histone H3 lysine 4 (H3K4) methyltransferase complexes, and a third subunit, MCRS1, is shared with the human INO80 chromatin-remodeling complex.